Organism: Alkaliphilus metalliredigens (strain QYMF)

Sub-pathway: D-glyceraldehyde 3-phosphate and glycerone phosphate from D-glucose
Step 2 of 4: Glucose-6-phosphate isomerase, gene pgi (Amet_1375), UniProt A6TN07, EC 5.3.1.9
  alpha-D-glucose 6-phosphate = beta-D-fructose 6-phosphate [RHEA:11816]
  Location: Cytoplasm
  Function: Catalyzes the reversible isomerization of glucose-6-phosphate to fructose-6-phosphate.
  Evidence for the pathway: by sequence model
Step 3 of 4: ATP-dependent 6-phosphofructokinase, gene pfkA (Amet_4069), UniProt A6TVD3, EC 2.7.1.11
  beta-D-fructose 6-phosphate + ATP = beta-D-fructose 1,6-bisphosphate + ADP + H(+) [RHEA:16109]
  Cofactors: Mg(2+)
  Regulation: Allosterically activated by ADP and other diphosphonucleosides, and allosterically inhibited by phosphoenolpyruvate.
  Location: Cytoplasm
  Function: Catalyzes the phosphorylation of D-fructose 6-phosphate to fructose 1,6-bisphosphate by ATP, the first committing step of glycolysis.
  Evidence for the pathway: by sequence model

Sub-pathway: D-glyceraldehyde 3-phosphate from glycerone phosphate
Step 1 of 1: Triosephosphate isomerase, gene tpiA (Amet_3578), UniProt A6TU32, EC 5.3.1.1
  D-glyceraldehyde 3-phosphate = dihydroxyacetone phosphate [RHEA:18585]
  Location: Cytoplasm
  Function: Involved in the gluconeogenesis. Catalyzes stereospecifically the conversion of dihydroxyacetone phosphate (DHAP) to D-glyceraldehyde-3-phosphate (G3P).
  Evidence for the pathway: by sequence model

Sub-pathway: pyruvate from D-glyceraldehyde 3-phosphate
Step 4 of 5: Enolase, gene eno (Amet_3576), UniProt A6TU30, EC 4.2.1.11
  (2R)-2-phosphoglycerate = phosphoenolpyruvate + H2O [RHEA:10164]
  Cofactors: Mg(2+)
  Location: Cytoplasm. Secreted. Cell surface
  Evidence for the pathway: by sequence model

Pathway: glycolysis (carbohydrate degradation) in Alkaliphilus metalliredigens (strain QYMF).
